Organism: Rattus norvegicus
Source: PhosphoSitePlus disease-associated sites

Proteins with decreased modification (1):
- Pygb (glycogen phosphorylase B): S15-p decreased; PMID 24858129

Disease: stroke
